SynGO synapse annotation of SYT17
GO-CAM causal activity model. Organism: Homo sapiens.
Rationale: Figure 6, 7, S8: Synaptotagmin 17 (SYT17) knockout resulted in increased postsynaptic responsiveness of hippocampal neurons (higher evoked and spontaneous EPSC amplitudes). Further, these knockouts exhibited an increased number of AMPA receptors at the postsynaptic surface. "These data demonstrate an upregulation of surface GluR2 in syt-17 KO synapses which results in a dramatic increase in synaptic strength." "If syt-17 in fact controls synaptic strength by regulating endosomal recycling of AMPARs, then LTD, but not LTP, should be disrupted in KO animals. We measured LTD along the Shaffer collateral pathway in acute hippocampal slices prepared from WT or syt-17 KO mice, and found that this form of synaptic plasticity was abolished in slices prepared from syt-17 KO mice (Fig. 7g, h), confirming the defect in AMPAR internalization. In addition, we observed an increase in basal synaptic responses (Supplementary Fig. 8D) without an alteration in paired-pulse facilitation (Supplementary Fig. 8E), validating in slices our observation that syt-17 KOs exhibit an augmentation of synaptic strength via a postsynaptic mechanism. This alteration in synaptic plasticity is specific to LTD, as LTP was unaffected using multiple induction paradigms (Supplementary Fig. 8F-G), consistent with a role for syt-17 in the endocytosis, but not exocytosis, of AMPARs. These data collectively document a defect in endosomal recycling of AMPARs in syt-17 KO animals, leading to abnormally strong synapses, and an inability to downscale said synapses in response to circuit activity.". Experimental description: M&M: "The syt-17 KO mouse employed in this study was generated from ES cell clone EPD0659_3_A09, acquired from the KOMP repository (www.komp.org) by the Wellcome Trust Sanger Institute (WTSI)." "Successful knockout was verified with RT-PCR from brain lysates of six-week-old animals. Three separate sets of probes against syt-17 were used. 1F: AATCCAGCTGGTACACGGACTCAA, 1R: ACACTGTGAATACTAGGCTGGCGT, 2F: GCCAGTCCAGTGAAGATGAA, 2R: GATTGGAGTCGAGGGAGTAAAG, 3F: GAACGAGGGCTTGCTTTCTA, 3R: GCCAGCACTTGGGAGATAAT. Probes directed against β-actin were used as controls, and values were converted to a ratio of KO expression as a percentage of WT."
Gene products: SYT17

Annotated activities:
1. activity of SYT17 [confocal microscopy, knockout, patch-clamp recording: PMID 31387992]
   part of: regulation of postsynaptic neurotransmitter receptor internalization (occurs in glutamatergic synapse (part of hippocampal formation)) [PMID 31387992]